IML2 (SGD:S000003618)
Organism: Saccharomyces cerevisiae S288C
Type: Gene Ontology causal activity model

Annotated activities:
- IML2 acts in cellular response to misfolded protein [mutant phenotype: PMID 26004510]
- IML2 has no recorded molecular function [no data found: GO_REF:0000015]
Other statements:
- IML2 (located in cytoplasm) [high throughput direct assay: PMID 14562095]
- IML2 (located in mitochondrial outer membrane) [high throughput direct assay: PMID 16407407]
- IML2 (located in mitochondrion) [high throughput direct assay: PMID 16823961]
- IML2 (located in nucleus) [high throughput direct assay: PMID 14562095]